Category: Nuclear bodies;Vesicles
Organism: Homo sapiens
Source: HPA subcellular, additional location

Members (7):
1. INTS13, LHFPL2, LPAR4, MYCT1, SAFB2, SHISA2, TCAF1